Pathway figure: Leptin signaling
Paper: The Role of Protein Tyrosine Phosphatase (PTP)-1B in Cardiovascular Disease and Its Interplay with Insulin Resistance. Shahenda S. Abdelsalam, et al. Biomolecules. 2019 Jul;9(7):286. PMC6680919, Figure 4
Text mining of the figure suggests these Homo sapiens genes: STAT3, AGRP, POMC, TPO

Caption: Leptin signaling. Binding of leptin results in the cross-linking of two adjacent receptors and the recruitment of Janus Kinase 2 (JAK2), which cross-phosphorylates each other. Activated JAKs phosphorylate tyrosine residues on the receptor allowing the docking of signal transducer and activator of transcription 3 (STAT3). JAKs phosphorylate STAT3, which then dissociate and dimerize. STAT3 dimers translocate to the nucleus where they upregulate the expression of anorexigenic protein pro-opiomelanocortin (POMC) and suppressing that of the orexigenic protein Agouti-related peptide (AgRP) mediating the regulation of energy expenditure, control of body weight and suppresses appetite. The negative regulatory actions of PTP1B on leptin signaling pathway are indicated.
